(L2,6daraHex4Me)1 (LFuc2Me4Ac)1 (LRha2Me)1 (LRha2Me4Me)1
KEGG glycan G08811

Properties:
  Mass: 698.8
  Composition: (L2,6daraHex4Me)1 (LFuc2Me4Ac)1 (LRha2Me)1 (LRha2Me4Me)1

Cross-references:
  CCSD
  GlyTouCan: G61719PV
  JCGGDB: JCGG-STR014273
